MNXR177695: RXN0-5311.c

Reaction: S-adenosyl-L-homocysteine + N2-Methyladenine-containing-rRNAs = S-adenosyl-L-methionine + rRNA-Holder
Not balanced or not checked.
Compounds:
- S-adenosyl-L-homocysteine (MNXM1102167; chebi:57856), C14H20N6O5S, charge 0, SMILES NC1=NC=NC2=C1N=CN2[C@@H]1O[C@H](CSCC[C@H]([NH3+])C(=O)[O-])[C@@H](O)[C@H]1O
- N2-Methyladenine-containing-rRNAs (MNXM587943; seedM:cpd27624), C11H13N5O10P2*2, charge -2, SMILES [*]OP(=O)([O-])OC[C@H]1O[C@@H](N2C=NC3=C(N)N=C(C)N=C32)[C@H](O)[C@@H]1OP(=O)([O-])O[*]
- S-adenosyl-L-methionine (MNXM1363767; chebi:59789), C15H23N6O5S, charge 1, SMILES C[S+](CC[C@H]([NH3+])C(=O)[O-])C[C@H]1O[C@@H](N2C=NC3=C2N=CN=C3N)[C@H](O)[C@@H]1O
- rRNA-Holder (MNXM681211; seedM:cpd28537)
EC numbers: 2.1.1.-

The same reaction in each source database:
- ModelSEED rxn26309 (RXN0-5311.c): S-Adenosyl-L-methionine + rRNA-Holder = S-Adenosyl-homocysteine + N2-Methyladenine-containing-rRNAs
